MNXR95027: 4 Imidazolone 5 propanoate propionase

Reaction: 4-imidazolone-5-propanoate (MNXM1372142) + H2O (WATER) = N-Formimino-L-glutamate (MNXM148372)
Not balanced or not checked.

The same reaction in each source database:
- BiGG 4IZ5PPH (4 Imidazolone 5 propanoate propionase): N-Formimino-L-glutamate = H2O H2O + 4-Imidazolone-5-propanoate
